# CCDC110
Organism: Homo sapiens
Identifier: Q8TBZ0
Protein name: Coiled-coil domain-containing protein 110

Regulation collected from pathway and interaction resources:
- AR (Androgen receptor) regulates transcription of CCDC110 [HTRIdb; PMID 20610535]

Intercellular roles and location: intracellular